glypican
Organism: Homo sapiens
Source: Matrisome, functional category of intercellular communication
Parent category: receptor regulator

Members (6):
, GPC1, GPC2, GPC3, GPC4, GPC5